Thy-1-associated signaling pathways
Thy-1, a versatile modulator of signaling affecting cellular adhesion, proliferation, survival, and cytokine/growth factor responses. Tanya A. Rege, et al. Biochim Biophys Acta. ;1763(10):991-999. PMC1781924, Fig. 1

Schematic of Thy-1-associated signaling pathways. (A) Thy-1 interacts with both β2 and β3 integrins. The association of neuronal Thy-1 with β3 on astrocytes induces activation of FAK, vinculin, paxillin, p130Cas, and RhoA, promoting focal adhesion and stress fiber formation. This interaction may induce bidirectional signaling by concurrently signaling an inhibition of neurite outgrowth in mature neurons. Endothelial cell Thy-1 also interacts with β2 on leukocytes and β3 on melanoma cells to promote transendothelial cell migration in vitro. (B) Thy-1 associates with protein tyrosine kinases such as SFK within lipid rafts. This interaction may induce apoptosis of glomerular mesangial cells, promote neurite outgrowth in neurons, inhibit migration of pulmonary fibroblasts by altering the cytoskeleton, and promote T cell activation. (C) Thy-1 activation induces apoptosis in thymocytes, glomerular mesangial cells, and mouse malignant T cells. In malignant T cells, Thy-1 activation activates caspases and downregulates anti-apoptotic bcl-2 and bcl-XL. In an anti-Thy-1-induced model of glomerulonephritis, the apoptosis-related genes NGFI-B and Gadd 45 γ are upregulated. In this same model, the expression of cell cycle regulatory proteins is also modulated (see text for details). (D) Thy-1 promotes proliferation of mesangial cells via activation of Smad1 and STAT3, and proliferation of T cells through a pathway involving calcineurin, protein tyrosine kinases, PI-3 kinase, protein kinase C, and MAPK. Thy-1 also promotes TGF-β activation, cytokine/growth factor signaling, eicosanoid production, and myofibroblasts/lipofibroblast differentiation. (E) Thy-1 functions as tumor suppressor in nasopharyngeal carcinoma and ovarian cancer cells, potentially due to its upregulation of thrombospondin-1 and fibronectin. * indicates that Thy-1 cross-linking is necessary for effect.

Possible Homo sapiens genes, matched automatically to the figure's text: THY1, RHOA, SMAD1, STAT3, PI3, FYN, LAT
